Relations of Homo sapiens LINC01456 in Comparative Toxicogenomics Database, through Pathway Commons

LINC01456 is affected by aflatoxin B1 [PMID 30157460]; benzo[a]pyrene [PMID 30157460]; benzo[e]pyrene [PMID 30157460]; methapyrilene [PMID 30157460].